Curated chemical-gene interactions, Comparative Toxicogenomics Database (part 26 of 41)
Organism: Mus musculus

- [the compound co-treated with Dietary Sucrose] results in increased expression of SUCLG2 protein (PMID 39910959)
- 3,4,3',4'-tetrachlorobiphenyl inhibits the reaction [the compound results in increased expression of SULF2 mRNA] (PMID 19467301)
- [the compound co-treated with 2-chloro-N-(4-chlorobiphenyl-2-yl)nicotinamide co-treated with Captan co-treated with Chlorpyrifos co-treated with thiacloprid co-treated with Thiophanate co-treated with Ziram] results in increased expression of SULT1B1 mRNA (PMID 32745781)
- [the compound co-treated with Dietary Sucrose] results in increased expression of SULT1C2 mRNA (PMID 28433925)
- [propiconazole affects the susceptibility to the compound] which affects the expression of SULT1E1 mRNA (PMID 39718591)
- [Tetrachlorodibenzodioxin co-treated with bisphenol A co-treated with 2,4,5,2',4',5'-hexachlorobiphenyl co-treated with Diethylhexyl Phthalate co-treated with the compound] results in increased expression of SULT1E1 mRNA (PMID 23756648)
- [Tetrachlorodibenzodioxin co-treated with bisphenol A co-treated with 2,4,5,2',4',5'-hexachlorobiphenyl co-treated with Diethylhexyl Phthalate co-treated with the compound] results in increased expression of SULT1E1 protein (PMID 23756648)
- [the compound co-treated with Streptozocin] results in increased expression of SULT2A1 mRNA (PMID 29382564)
- [the compound co-treated with Dietary Sucrose] results in increased expression of SULT2A3 mRNA (PMID 28433925)
- [Streptozocin co-treated with the compound co-treated with Diethylhexyl Phthalate] results in increased expression of SULT2A3 mRNA (PMID 33484791)
- [the compound co-treated with Dietary Sucrose] results in decreased expression of SULT2A7 mRNA (PMID 28433925)
- [propiconazole affects the susceptibility to the compound] which affects the expression of SULT2A7 mRNA (PMID 39718591)
- [the compound co-treated with Dietary Sucrose] results in decreased expression of SULT3A1 mRNA (PMID 28433925)
- [the compound co-treated with Dietary Sucrose] results in decreased expression of SULT5A1 mRNA (PMID 28433925)
- [the compound co-treated with Dietary Sucrose] results in increased expression of SUOX mRNA (PMID 28433925)
- 3,4,3',4'-tetrachlorobiphenyl inhibits the reaction [the compound results in increased expression of SURF1 mRNA] (PMID 19467301)
- 3,4,3',4'-tetrachlorobiphenyl inhibits the reaction [the compound results in increased expression of SYCP3 mRNA] (PMID 19467301)
- [Cadmium co-treated with the compound] results in decreased expression of SYCP3 protein (PMID 36084736)
- the compound promotes the reaction [Cadmium results in decreased expression of SYCP3 mRNA] (PMID 36084736)
- 3,4,3',4'-tetrachlorobiphenyl inhibits the reaction [the compound results in increased expression of SYDE2 mRNA] (PMID 19467301)
- [the compound co-treated with Dietary Sucrose] results in increased expression of SYNCRIP protein (PMID 39910959)
- 3,4,3',4'-tetrachlorobiphenyl inhibits the reaction [the compound results in increased expression of SYNGR2 mRNA] (PMID 19467301)
- 3,4,3',4'-tetrachlorobiphenyl inhibits the reaction [the compound results in increased expression of TAMALIN mRNA] (PMID 19467301)
- [the compound co-treated with Dietary Sucrose] results in increased expression of TARDBP protein (PMID 39910959)
- [azoxystrobin co-treated with the compound] affects the phosphorylation of TBC1D4 protein (PMID 24726979)
- [Dietary Sugars co-treated with the compound co-treated with Streptozocin] results in decreased expression of and results in decreased phosphorylation of TBC1D4 protein (PMID 31743741)
- Metformin inhibits the reaction [[Dietary Sugars co-treated with the compound co-treated with Streptozocin] results in decreased phosphorylation of TBC1D4 protein] (PMID 31743741)
- perilla seed oil inhibits the reaction [[Dietary Sugars co-treated with the compound co-treated with Streptozocin] results in decreased phosphorylation of TBC1D4 protein] (PMID 31743741)
- Rimonabant inhibits the reaction [the compound results in increased expression of TCEA1 mRNA] (PMID 19030233)
- [the compound co-treated with Dietary Sucrose co-treated with 9,10-Dimethyl-1,2-benzanthracene] results in decreased expression of TCEAL3 protein (PMID 39910959)
- [the compound co-treated with perfluorooctane sulfonic acid] results in decreased expression of TCP1 mRNA (PMID 33483757)
- TCRD protein affects the susceptibility to the compound (PMID 27472835)
- [TCRD protein affects the susceptibility to the compound] which affects the susceptibility to Ozone (PMID 27472835)
- [the compound co-treated with Dietary Sucrose] results in decreased expression of TECR mRNA (PMID 28433925)
- [Streptozocin co-treated with the compound co-treated with Diethylhexyl Phthalate] results in decreased expression of TEDC1 mRNA (PMID 33484791)
- 3,4,3',4'-tetrachlorobiphenyl inhibits the reaction [the compound results in increased expression of TEF mRNA] (PMID 19467301)
- [Streptozocin co-treated with the compound] results in decreased expression of TERT protein (PMID 39265716)
- TERT protein inhibits the reaction [[Streptozocin co-treated with the compound] results in decreased expression of TFAM mRNA] (PMID 39265716)
- 3,4,3',4'-tetrachlorobiphenyl inhibits the reaction [the compound results in increased expression of TEX261 mRNA] (PMID 19467301)
- [4-(4-fluorophenyl)sulfonyl-5-methylthio-2-phenyloxazole analog co-treated with the compound] results in increased expression of TFAM mRNA (PMID 29650965)
- AM 251 inhibits the reaction [the compound results in decreased expression of TFAM mRNA] (PMID 26847930)
- [the compound co-treated with Dietary Sugars] results in decreased expression of TFAM mRNA (PMID 28611668)
- INT 131 inhibits the reaction [[the compound co-treated with Dietary Sugars] results in decreased expression of TFAM mRNA] (PMID 28611668)
- neohesperidin inhibits the reaction [the compound results in decreased expression of TFAM mRNA] (PMID 32759940)
- Rosiglitazone inhibits the reaction [[the compound co-treated with Dietary Sugars] results in decreased expression of TFAM mRNA] (PMID 28611668)
- [Streptozocin co-treated with the compound] results in decreased expression of TFAM mRNA (PMID 37337224, 39265716)
- tianhuang inhibits the reaction [[Streptozocin co-treated with the compound] results in decreased expression of TFAM mRNA] (PMID 37337224)
- Acrylamide promotes the reaction [the compound results in increased expression of TFAP2A mRNA] (PMID 30409764)
- [imidacloprid co-treated with the compound] results in decreased expression of TFAP2A mRNA (PMID 33487623)
- 4-(4-fluorophenyl)sulfonyl-5-methylthio-2-phenyloxazole analog affects the reaction [the compound affects the expression of TFEB mRNA] (PMID 29650965)
- 4-(4-fluorophenyl)sulfonyl-5-methylthio-2-phenyloxazole analog inhibits the reaction [the compound results in increased phosphorylation of TFEB protein] (PMID 29650965)
- nuciferine inhibits the reaction [the compound results in decreased expression of TFEB mRNA] (PMID 35755273)
- nuciferine inhibits the reaction [the compound results in decreased localization of TFEB protein] (PMID 35755273)
- nuciferine inhibits the reaction [the compound results in increased phosphorylation of TFEB protein] (PMID 35755273)
- [the compound co-treated with Quercetin] affects the expression of TFRC mRNA (PMID 25047408)
- alisol B inhibits the reaction [[the compound co-treated with Carbon Tetrachloride] results in increased expression of TGFB1 mRNA] (PMID 35745142)
- Benzo(a)pyrene inhibits the reaction [the compound results in increased expression of TGFB1 mRNA] (PMID 20412841)
- bisphenol A promotes the reaction [the compound results in increased expression of TGFB1 mRNA] (PMID 33265944)
- [the compound co-treated with Aurothioglucose] results in increased expression of TGFB1 protein (PMID 21382165)
- [the compound co-treated with Carbon Tetrachloride] results in increased expression of TGFB1 mRNA (PMID 35745142)
- [the compound co-treated with Cholesterol, Dietary co-treated with Dietary Sucrose co-treated with Fructose co-treated with Ethanol] results in increased expression of TGFB1 protein (PMID 37271273)
- [the compound co-treated with Cholesterol, Dietary co-treated with Dietary Sucrose co-treated with Fructose] results in increased expression of TGFB1 protein (PMID 37271273)
- [the compound co-treated with Choline deficiency co-treated with Methionine deficiency] results in increased expression of TGFB1 mRNA (PMID 18991162)
- [the compound co-treated with Choline deficiency co-treated with Methionine deficiency] results in increased expression of TGFB1 protein (PMID 18991162)
- [the compound co-treated with Dextran Sulfate] results in increased expression of TGFB1 protein (PMID 35439472)
- [the compound co-treated with Dietary Sucrose] results in increased expression of TGFB1 mRNA (PMID 31273855)
- [the compound co-treated with Streptozocin] results in increased expression of TGFB1 mRNA (PMID 29988851)
- [the compound co-treated with Streptozocin] results in increased expression of TGFB1 protein (PMID 27097221, 34310909)
- the compound promotes the reaction [[Gasoline co-treated with Vehicle Emissions] results in increased secretion of TGFB1 protein] (PMID 31132127)
- the compound promotes the reaction [Lead results in decreased expression of TGFB1 protein] (PMID 34742682)
- Diethylnitrosamine promotes the reaction [TGFB1 protein affects the susceptibility to the compound] (PMID 30826251)
- Glucagon analog inhibits the reaction [[the compound co-treated with Streptozocin] results in increased expression of TGFB1 mRNA] (PMID 29988851)
- Lead promotes the reaction [the compound results in decreased expression of TGFB1 protein] (PMID 34742682)
- Lignin analog inhibits the reaction [the compound results in increased expression of TGFB1 mRNA] (PMID 32035863)
- [Methionine deficiency co-treated with Choline deficiency co-treated with the compound] results in increased expression of TGFB1 mRNA (PMID 31678261)
- N-(oxo-5,6-dihydrophenanthridin-2-yl)-N,N-dimethylacetamide hydrochloride inhibits the reaction [[the compound co-treated with Dietary Sucrose] results in increased expression of TGFB1 mRNA] (PMID 31273855)
- nuciferine inhibits the reaction [the compound results in increased expression of TGFB1 protein] (PMID 38006352)
- obeticholic acid inhibits the reaction [[the compound co-treated with Dextran Sulfate] results in increased expression of TGFB1 protein] (PMID 35439472)
- [oxybenzone co-treated with the compound analog] results in decreased expression of TGFB1 mRNA (PMID 38387520)
- [oxybenzone co-treated with the compound] results in decreased expression of TGFB1 mRNA (PMID 38387520)
- [Particulate Matter co-treated with the compound] results in decreased secretion of TGFB1 protein (PMID 31513887)
- puerarin inhibits the reaction [[the compound co-treated with Dietary Sucrose] results in increased expression of TGFB1 mRNA] (PMID 31273855)
- Rosiglitazone inhibits the reaction [[the compound co-treated with Choline deficiency co-treated with Methionine deficiency] results in increased expression of TGFB1 mRNA] (PMID 18991162)
- Rosiglitazone inhibits the reaction [[the compound co-treated with Choline deficiency co-treated with Methionine deficiency] results in increased expression of TGFB1 protein] (PMID 18991162)
- Rosuvastatin Calcium inhibits the reaction [[the compound co-treated with Streptozocin] results in increased expression of TGFB1 protein] (PMID 27097221)
- sarpogrelate inhibits the reaction [[the compound co-treated with Streptozocin] results in increased expression of TGFB1 protein] (PMID 27097221)
- Smoke affects the reaction [[Methionine deficiency co-treated with Choline deficiency co-treated with the compound] results in increased expression of TGFB1 mRNA] (PMID 31678261)
- [Streptozocin co-treated with the compound] results in increased expression of TGFB1 protein (PMID 24707343)
- sulforaphane inhibits the reaction [[Streptozocin co-treated with the compound] results in increased expression of TGFB1 protein] (PMID 24707343)
- TGFB1 protein affects the susceptibility to the compound (PMID 30826251)
- Thymol inhibits the reaction [the compound results in increased expression of TGFB1 protein] (PMID 26680107)
- [Trichloroethylene co-treated with the compound] results in increased expression of TGFB1 mRNA (PMID 29669109)
- [the compound co-treated with Dietary Sucrose] results in increased expression of TGFB2 protein (PMID 26042203)
- [the compound co-treated with Cholesterol, Dietary co-treated with Dietary Sucrose co-treated with Fructose co-treated with Ethanol] results in increased expression of TGFBR2 mRNA (PMID 37271273)
- [the compound co-treated with Cholesterol, Dietary co-treated with Dietary Sucrose co-treated with Fructose co-treated with Ethanol] results in increased expression of TGFBR2 protein (PMID 37271273)
- [the compound co-treated with Cholesterol, Dietary co-treated with Dietary Sucrose co-treated with Fructose] results in increased expression of TGFBR2 mRNA (PMID 37271273)
- Rimonabant inhibits the reaction [the compound results in decreased expression of TGIF2 mRNA] (PMID 19030233)
- [the compound co-treated with Choline deficiency] results in increased expression of TGM2 mRNA (PMID 29246445)
- bardoxolone methyl inhibits the reaction [the compound results in decreased phosphorylation of TH protein] (PMID 25637688)
- 3,4,3',4'-tetrachlorobiphenyl inhibits the reaction [the compound results in increased expression of THEMIS mRNA] (PMID 19467301)
- [decabromobiphenyl ether co-treated with the compound] results in decreased expression of THRA mRNA (PMID 30468867)
- Quercetin inhibits the reaction [the compound results in increased expression of THRA mRNA] (PMID 27260466)
- Resveratrol inhibits the reaction [the compound results in increased expression of THRA mRNA] (PMID 27260466)
- Thioctic Acid inhibits the reaction [the compound results in increased expression of THRA mRNA] (PMID 27260466)
- [the compound co-treated with 2-chloro-N-(4-chlorobiphenyl-2-yl)nicotinamide co-treated with Captan co-treated with Chlorpyrifos co-treated with thiacloprid co-treated with Thiophanate co-treated with Ziram] results in decreased expression of THRSP mRNA (PMID 32745781)
- [the compound co-treated with perfluorooctane sulfonic acid] results in increased expression of THRSP mRNA (PMID 33483757)
- the compound inhibits the reaction [[2-chloro-N-(4-chlorobiphenyl-2-yl)nicotinamide co-treated with Captan co-treated with Chlorpyrifos co-treated with thiacloprid co-treated with Thiophanate co-treated with Ziram] results in increased expression of THRSP mRNA] (PMID 32745781)
- [Streptozocin co-treated with the compound] results in decreased expression of THRSP mRNA (PMID 29127188)
- acanthoic acid inhibits the reaction [the compound results in increased expression of TIMP1 mRNA] (PMID 31421115)
- argatroban inhibits the reaction [the compound results in increased expression of TIMP1 mRNA] (PMID 22841818)
- [the compound co-treated with Aurothioglucose] results in increased expression of TIMP1 protein (PMID 21382165)
- [the compound co-treated with Cholesterol, Dietary co-treated with Dietary Sucrose co-treated with Fructose co-treated with Ethanol] results in increased expression of TIMP1 mRNA (PMID 37271273)
- [the compound co-treated with Cholesterol, Dietary co-treated with Dietary Sucrose co-treated with Fructose] results in increased expression of TIMP1 mRNA (PMID 37271273)
- [the compound co-treated with Choline deficiency] results in increased expression of TIMP1 protein (PMID 29246445)
- the compound promotes the reaction [arsenic acid results in increased expression of TIMP1 mRNA] (PMID 18296743)
- the compound promotes the reaction [arsenite results in increased expression of TIMP1 mRNA] (PMID 18296743)
- [Methionine deficiency co-treated with Choline deficiency co-treated with the compound] results in increased expression of TIMP1 mRNA (PMID 31678261)
- MRI-1867 inhibits the reaction [the compound results in increased expression of TIMP1 mRNA] (PMID 31454063)
- MRI-1867 inhibits the reaction [the compound results in increased expression of TIMP1 protein] (PMID 31454063)
- [oxybenzone co-treated with the compound analog co-treated with the compound] results in decreased expression of TIMP1 mRNA (PMID 38387520)
- [oxybenzone co-treated with the compound analog co-treated with the compound] results in decreased expression of TIMP1 protein (PMID 38387520)
- perfluorooctanoic acid promotes the reaction [the compound results in increased expression of TIMP1 mRNA] (PMID 30711707)
- Smoke affects the reaction [[Methionine deficiency co-treated with Choline deficiency co-treated with the compound] results in increased expression of TIMP1 mRNA] (PMID 31678261)
- [the compound co-treated with Choline deficiency] results in increased expression of TIMP2 protein (PMID 29246445)
- [the compound co-treated with Dextran Sulfate] results in increased expression of TJP1 protein (PMID 35439472)
- ginsenoside Rg3 inhibits the reaction [[Streptozocin co-treated with the compound] results in decreased expression of TJP1 protein] (PMID 39579577)
- [Methionine deficiency co-treated with Choline deficiency co-treated with the compound] promotes the reaction [cyanoginosin LR results in decreased expression of TJP1 protein] (PMID 34416350)
- [methylmercuric chloride co-treated with the compound] results in decreased expression of TJP1 protein (PMID 39921560)
- methylmercuric chloride promotes the reaction [the compound results in decreased expression of TJP1 mRNA] (PMID 39921560)
- methylmercuric chloride promotes the reaction [the compound results in decreased expression of TJP1 protein] (PMID 39921560)
- nuciferine inhibits the reaction [the compound results in decreased expression of TJP1 mRNA] (PMID 33982526)
- obeticholic acid promotes the reaction [[the compound co-treated with Dextran Sulfate] results in increased expression of TJP1 protein] (PMID 35439472)
- [Streptozocin co-treated with the compound] results in decreased expression of TJP1 protein (PMID 27783111, 39579577)
- tectorigenin inhibits the reaction [the compound results in decreased expression of TJP1 mRNA] (PMID 35390440)
- tectorigenin inhibits the reaction [the compound results in decreased expression of TJP1 protein] (PMID 35390440)
- [Streptozocin co-treated with the compound] results in decreased expression of TJP2 protein (PMID 27783111)
- 3,4,3',4'-tetrachlorobiphenyl inhibits the reaction [the compound results in increased expression of TK1 mRNA] (PMID 19467301)
- [the compound co-treated with Choline deficiency] results in increased expression of TLR13 mRNA (PMID 29246445)
- 3-(indol-3-yl)propionic acid inhibits the reaction [the compound results in increased expression of TLR4 mRNA] (PMID 35509122)
- bergenin inhibits the reaction [[Streptozocin co-treated with the compound] results in increased expression of TLR4 mRNA] (PMID 37482253)
- bergenin inhibits the reaction [[Streptozocin co-treated with the compound] results in increased expression of TLR4 protein] (PMID 37482253)
- [bisphenol A co-treated with the compound] results in increased expression of TLR4 protein (PMID 33265944)
- bisphenol A promotes the reaction [the compound results in increased expression of TLR4 mRNA] (PMID 33254826)
- [the compound co-treated with Dextran Sulfate] results in increased expression of TLR4 protein (PMID 35439472)
- [the compound co-treated with Streptozocin] results in increased expression of TLR4 mRNA (PMID 27769711)
- embelin inhibits the reaction [the compound results in increased expression of TLR4 protein] (PMID 32735172)
- esculetin inhibits the reaction [[the compound co-treated with Streptozocin] results in increased expression of TLR4 mRNA] (PMID 27769711)
- nuciferine inhibits the reaction [the compound results in increased expression of TLR4 protein] (PMID 38006352)
- obeticholic acid inhibits the reaction [[the compound co-treated with Dextran Sulfate] results in increased expression of TLR4 protein] (PMID 35439472)
- Orlistat inhibits the reaction [the compound results in increased expression of TLR4 protein] (PMID 32735172)
- Quercetin inhibits the reaction [the compound results in increased expression of TLR4 mRNA] (PMID 25614714)
- scutellarin inhibits the reaction [[Streptozocin co-treated with the compound] results in increased expression of TLR4 mRNA] (PMID 34610774)
- [Streptozocin co-treated with the compound] results in increased expression of TLR4 mRNA (PMID 34610774, 37482253)
- [Streptozocin co-treated with the compound] results in increased expression of TLR4 protein (PMID 37482253)
- tectorigenin inhibits the reaction [the compound results in increased expression of TLR4 mRNA] (PMID 35390440)
- tectorigenin inhibits the reaction [the compound results in increased expression of TLR4 protein] (PMID 35390440)
- TLR4 protein affects the reaction [bisphenol A promotes the reaction [the compound results in increased expression of TNF mRNA]] (PMID 33254826)
- 3,4,3',4'-tetrachlorobiphenyl inhibits the reaction [the compound results in increased expression of TM9SF2 mRNA] (PMID 19467301)
- 3,4,3',4'-tetrachlorobiphenyl inhibits the reaction [the compound results in increased expression of TMC7 mRNA] (PMID 19467301)
- 3,4,3',4'-tetrachlorobiphenyl inhibits the reaction [the compound results in increased expression of TMED7 mRNA] (PMID 19467301)
- Rimonabant inhibits the reaction [the compound results in increased expression of TMED7 mRNA] (PMID 19030233)
- 3,4,3',4'-tetrachlorobiphenyl inhibits the reaction [the compound results in increased expression of TMEM106B mRNA] (PMID 19467301)
- 3,4,3',4'-tetrachlorobiphenyl inhibits the reaction [the compound results in increased expression of TMEM134 mRNA] (PMID 19467301)
- [Streptozocin co-treated with the compound co-treated with Diethylhexyl Phthalate] results in increased expression of TMEM181C-PS mRNA (PMID 33484791)
- 3,4,3',4'-tetrachlorobiphenyl inhibits the reaction [the compound results in increased expression of TMEM183A mRNA] (PMID 19467301)
- torularhodin inhibits the reaction [the compound results in decreased expression of TMEM30A protein] (PMID 36234935)
- 3,4,3',4'-tetrachlorobiphenyl inhibits the reaction [the compound results in increased expression of TMEM63B mRNA] (PMID 19467301)
- [the compound co-treated with Dietary Sucrose] results in decreased expression of TMPO protein (PMID 39910959)
- 3,4,3',4'-tetrachlorobiphenyl inhibits the reaction [the compound results in increased expression of TMPRSS6 mRNA] (PMID 19467301)
- [the compound co-treated with Dietary Sucrose] results in decreased expression of TMSB4X protein (PMID 39910959)
- 3,4,3',4'-tetrachlorobiphenyl inhibits the reaction [the compound results in increased expression of TMTC2 mRNA] (PMID 19467301)
- 1,1-dimethylbutyl-1-deoxy-Delta(9)-THC inhibits the reaction [the compound results in increased expression of TNF mRNA] (PMID 32949586)
- 1,1-dimethylbutyl-1-deoxy-Delta(9)-THC inhibits the reaction [the compound results in increased expression of TNF protein] (PMID 32949586)
- 1,1-dimethylbutyl-1-deoxy-Delta(9)-THC promotes the reaction [the compound results in increased expression of TNF mRNA] (PMID 19513120)
- [2,3,5-trichloro-6-phenyl-(1,4)benzoquinone co-treated with the compound] results in increased expression of TNF mRNA (PMID 32434321)
- [2,3,5-trichloro-6-phenyl-(1,4)benzoquinone co-treated with the compound] results in increased expression of TNF protein (PMID 32434321)
- 2,4-Dichlorophenoxyacetic Acid inhibits the reaction [[Sucrose co-treated with the compound] results in increased expression of TNF mRNA] (PMID 37516258)
- 3-(indol-3-yl)propionic acid inhibits the reaction [the compound results in increased expression of TNF mRNA] (PMID 35509122)
- 4-(4-(3-adamantan-1-ylureido)cyclohexyloxy)benzoic acid inhibits the reaction [the compound results in increased expression of TNF mRNA] (PMID 25724490)
- 5-(3-methoxy-5-(4-methoxystyryl)phenoxy)-2,2-dimethylpentanoic acid analog inhibits the reaction [the compound results in increased expression of TNF protein] (PMID 30745416)
- 5-chloro-1-(4-chlorobenzyl)-3-(phenylthio)indole-2-carboxylic acid inhibits the reaction [the compound results in increased expression of TNF mRNA] (PMID 12554792)
- alisol B inhibits the reaction [[the compound co-treated with Carbon Tetrachloride] results in increased expression of TNF mRNA] (PMID 35745142)
- Atorvastatin inhibits the reaction [the compound results in increased expression of TNF mRNA] (PMID 36006763)
- [bardoxolone methyl co-treated with the compound] results in decreased expression of TNF protein (PMID 25637688)
- bardoxolone methyl inhibits the reaction [the compound results in increased expression of TNF] (PMID 26612656)
- bardoxolone methyl inhibits the reaction [the compound results in increased expression of TNF protein] (PMID 27417254)
- Benzo(a)pyrene promotes the reaction [the compound results in increased expression of TNF mRNA] (PMID 20412841)
- Berberine inhibits the reaction [the compound results in increased secretion of TNF protein] (PMID 37511356)
- bergenin inhibits the reaction [[Streptozocin co-treated with the compound] results in increased secretion of TNF protein] (PMID 37482253)
- [bisphenol A co-treated with Tetrachlorodibenzodioxin co-treated with 2,4,5,2',4',5'-hexachlorobiphenyl co-treated with Diethylhexyl Phthalate] affects the reaction [[the compound co-treated with Sucrose] affects the expression of TNF mRNA] (PMID 25909471)
- bisphenol A promotes the reaction [the compound results in increased expression of TNF mRNA] (PMID 33254826, 33265944)
- Cadmium promotes the reaction [the compound results in increased expression of TNF protein] (PMID 34875320)
- cobaltiprotoporphyrin inhibits the reaction [the compound results in increased expression of TNF mRNA] (PMID 26026874)
- cobaltiprotoporphyrin inhibits the reaction [the compound results in increased expression of TNF protein] (PMID 26026874)
- Coptidis rhizoma extract inhibits the reaction [the compound results in increased expression of TNF protein] (PMID 38103844)
- [the compound affects the susceptibility to Tetrachlorodibenzodioxin] which results in increased expression of TNF mRNA (PMID 28774668)
- [the compound co-treated with aroclor 1260] results in increased expression of TNF mRNA (PMID 24998970)
- [the compound co-treated with bisphenol A co-treated with Cholesterol] results in increased secretion of TNF protein (PMID 33239236)
- [the compound co-treated with bromodichloromethane] results in increased expression of TNF protein (PMID 23438451)
- [the compound co-treated with Carbon Tetrachloride] results in increased expression of TNF mRNA (PMID 35745142)
- [the compound co-treated with Cholesterol, Dietary co-treated with Dietary Sucrose co-treated with Fructose co-treated with Ethanol] results in increased expression of TNF protein (PMID 37271273)
- [the compound co-treated with Cholesterol, Dietary co-treated with Dietary Sucrose co-treated with Fructose] results in increased expression of TNF protein (PMID 37271273)
- [the compound co-treated with Dietary Sucrose co-treated with systhane] results in increased expression of TNF mRNA (PMID 36511616)
- [the compound co-treated with Dietary Sucrose] results in increased expression of TNF mRNA (PMID 31273855)
- [the compound co-treated with Dietary Sucrose] results in increased expression of TNF protein (PMID 21462320)
- [the compound co-treated with Dietary Sugars] results in decreased expression of TNF mRNA (PMID 28611668)
- [the compound co-treated with propamocarb] results in increased expression of TNF protein (PMID 34426332)
- [the compound co-treated with Streptozocin] results in increased expression of and results in increased secretion of TNF protein (PMID 29988851)
- [the compound co-treated with Streptozocin] results in increased expression of TNF mRNA (PMID 27769711, 29988851)
- [the compound co-treated with Streptozocin] results in increased expression of TNF protein (PMID 27769711)
- [the compound co-treated with Sucrose] affects the expression of TNF mRNA (PMID 25909471)
- [the compound co-treated with Vinyl Chloride] results in increased expression of TNF mRNA (PMID 31774537)
- [the compound co-treated with Vinyl Chloride] results in increased secretion of TNF protein (PMID 31774537)
- [the compound deficiency co-treated with systhane] results in increased expression of TNF mRNA (PMID 36511616)
- the compound promotes the reaction [arsenite results in increased expression of TNF mRNA] (PMID 18296743)
- the compound promotes the reaction [imidacloprid results in increased expression of TNF mRNA] (PMID 27960282)
- the compound promotes the reaction [Olanzapine results in increased expression of TNF protein] (PMID 37019375)
- the compound results in increased expression of and results in increased secretion of TNF protein (PMID 21611899, 33982526)
- [Dietary Sucrose co-treated with the compound co-treated with bisphenol A co-treated with Diethylhexyl Phthalate co-treated with Tetrachlorodibenzodioxin co-treated with 2,4,5,2',4',5'-hexachlorobiphenyl] results in increased expression of TNF mRNA (PMID 30722647)
- [Dietary Sucrose co-treated with the compound] results in increased expression of TNF mRNA (PMID 30722647, 39084266)
- [Dietary Sucrose co-treated with the compound] results in increased expression of TNF protein (PMID 39084266)

Compound: Dietary Fats (MeSH D004041)
